Protein: GATA2 (GATA binding protein 2)
Species: Homo sapiens
Database: PhosphoSitePlus regulatory sites
Protein type: Transcription factor
UniProt: P23769

Modified sites with a known effect (5):
- T176 phosphorylation: HLFGFPPtPPKEVSP | function: protein degradation; molecular association, regulation | protein binding: FBXW7 (induced) | PMID 25670854
- S192 phosphorylation: PSTTGAAsPASSSAG | function: molecular association, regulation; intracellular localization; phosphorylation | process: carcinogenesis, induced; transcription, induced | other binding: DNA (induced) | note: chromatin occupancy, nuclear foci localization; S192-dependent GATA-2 hyperphosphorylation | PMID 25056917; 27545880
- S401 phosphorylation: QTRNRKMsNKSKKSK | function: molecular association, regulation; intracellular localization; activity, inhibited | process: cell growth, induced; cell differentiation, induced; transcription, induced; transcription, altered; cell growth, altered | protein binding: FOG1 (induced) | PMID 15837948; 35172146
- K419 ubiquitylation: ECFEELSkCMQEKSS | process: cell growth, inhibited | PMID 36251994
- K424 ubiquitylation: LSKCMQEkSSPFSAA | process: cell growth, inhibited | PMID 36251994
